Interferon alpha-8 (gene IFNA8, UniProt P32881, HMDBP14009); also called IFN-alpha-8, Interferon alpha-B, Interferon alpha-B2, LeIF B

Organism: Homo sapiens
Specific function: Produced by macrophages, IFN-alpha have antiviral activities. Interferon stimulates the production of two enzymes: a protein kinase and an oligoadenylate synthetase.
Domains: Interferon (PF00143)

Associated metabolites
Oligoadenylate

Pathways
Autoimmune thyroid disease (map05320); Coronavirus disease - COVID-19 (map05171); Cytokine-cytokine receptor interaction (map04060); Cytosolic DNA-sensing pathway (map04623); Epstein-Barr virus infection (map05169); Hepatitis B (map05161); Hepatitis C (map05160); Herpes simplex virus 1 infection (map05168); Human cytomegalovirus infection (map05163); Human immunodeficiency virus 1 infection (map05170); Human papillomavirus infection (map05165); Influenza A (map05164); JAK-STAT signaling pathway (map04630); Kaposi sarcoma-associated herpesvirus infection (map05167); Lipid and atherosclerosis (map05417); Measles (map05162); Natural killer cell mediated cytotoxicity (map04650); Necroptosis (map04217); NOD-like receptor signaling pathway (map04621); PI3K-Akt signaling pathway (map04151); RIG-I-like receptor signaling pathway (map04622); Toll-like receptor signaling pathway (map04620); Tuberculosis (map05152)

Gene Ontology
Biological process: defense response to virus; T cell activation involved in immune response; B cell differentiation; blood coagulation; humoral immune response; response to exogenous dsRNA; cytokine-mediated signaling pathway; positive regulation of peptidyl-serine phosphorylation of STAT protein; type I interferon-mediated signaling pathway; B cell proliferation; adaptive immune response; natural killer cell activation involved in immune response
Cellular component: extracellular space; extracellular region
Molecular function: type I interferon receptor binding; cytokine receptor binding; cytokine activity

References
PMID 15489334, PMID 15164053, PMID 6163083, PMID 9425112, PMID 4057246, PMID 6325303, PMID 6164048, PMID 8836918